MNXR149909: indole,NADPH:oxygen oxidoreductase (2-hydroxylating)

Reaction: indolin-2-one (MNXM1049) + NADP(+) (MNXM5) + H2O (WATER) = H(+) (MNXM1) + indole (MNXM735090) + O2 (MNXM735438) + NADPH (MNXM738702)
Mass and charge balanced.
Compounds:
- indolin-2-one (MNXM1049; chebi:31697), C8H7NO, charge 0, SMILES O=C1CC2=C(C=CC=C2)N1
- NADP(+) (MNXM5; chebi:58349), C21H25N7O17P3, charge -3, SMILES NC(=O)C1=CC=C[N+]([C@@H]2O[C@H](COP(=O)([O-])OP(=O)([O-])OC[C@H]3O[C@@H](N4C=NC5=C4N=CN=C5N)[C@H](OP(=O)([O-])[O-])[C@@H]3O)[C@@H](O)[C@H]2O)=C1
- H2O (WATER; mnx:WATER), H2O, charge 0, SMILES [H]O[H]
- H(+) (MNXM1; mnx:PROTON), H, charge 1, SMILES [H+]
- indole (MNXM735090; chebi:16881), C8H7N, charge 0, SMILES C1=CC2=C(C=C1)NC=C2
- O2 (MNXM735438; chebi:15379), O2, charge 0, SMILES O=O
- NADPH (MNXM738702; chebi:57783), C21H26N7O17P3, charge -4, SMILES NC(=O)C1=CN([C@@H]2O[C@H](COP(=O)([O-])OP(=O)([O-])OC[C@H]3O[C@@H](N4C=NC5=C4N=CN=C5N)[C@H](OP(=O)([O-])[O-])[C@@H]3O)[C@@H](O)[C@H]2O)C=CC1
EC numbers: 1.14.13.137 (Transferred entry: 1.14.14.153)

The same reaction in each source database:
- ModelSEED rxn05113 (indole,NADPH:oxygen oxidoreductase (2-hydroxylating); R07403; indole-2-monooxygenase): NADPH + O2 + H+ + indol = H2O + NADP + Indolin-2-one
- ModelSEED rxn39038 (RXN-6681.r.cornexp.NADP_NADPH; indole,NADPH:oxygen oxidoreductase (2-hydroxylating); indole-2-monooxygenase): NADPH + O2 + H+ + indol = H2O + NADP + Indolin-2-one
